Cephapirin sodium
KEGG compound C08101
Also called: Cefapirin sodium; Sodium cefapirin

## Properties
* Formula: C17H16N3O6S2. Na
* Exact mass: 445.0378
* Mol weight: 445.45

## Comment
* Same as: D00908

## Cross-references
* CAS: 24356-60-3
* PubChem: 10301
* ChEBI: 3545
* J-GLOBAL: J16.819J
